SPTBN2 (spectrin, beta, non-erythrocytic 2)
Signalling relations curated in SPIKE. Organism: Homo sapiens.

Interacts with: APC (Y2H) [PMID 20936779]; CELSR3 (Y2H) [PMID 17145710]